Repress, GABA-A receptor
Key event 1358, AOP-Wiki

Level of organisation: Molecular

Part of:
- Molecular events lead to epilepsy (AOP 215, as key event)